Organism: Klebsiella pneumoniae subsp. pneumoniae MGH 78578
Source: RegPrecise 3
Regulator type: RNA regulatory element
Size: 2 genes in 2 operons
Method: comparative genomics reconstruction; positions are relative to the first gene's start codon

Regulated operons:
Operon ykoY
  Element: TTACGTGCAAAGGGG... at -213 (score 66)
  ykoY (KPN_03516): Membrane protein TerC, possibly involved in tellurium resistance
Operon COG1971
  Element: CGCCCGTCGTTGGGG... at -255 (score 62)
  COG1971 (KPN_02337): Putative membrane protein, COG1971

Regulon: yybP-ykoY regulon
Regulator family: RF00080
Regulog: yybP-ykoY - Enterobacteriales
